Regulon: LexA regulon
Organism: Clostridium kluyveri DSM 555
Source: RegPrecise 3
Regulator type: Transcription factor
Regulation mode: repressor
Size: 2 genes in 2 operons
Method: comparative genomics reconstruction; positions are relative to the first gene's start codon
Biological process: SOS response
Effector: DNA damage
Regulator family: LexA
Regulator locus tag: CKL_1579
Regulog: LexA - Clostridia-1

Regulated operons:
Operon recA
  Site: TAGAACATATGTTCTT at -36 (score 5.3)
  recA (CKL_1445): Recombination protein A
Operon lexA
  Site: TAGAACATAAGTTTGC at -72 (score 4.8)
  lexA (CKL_1579): SOS-response repressor and protease LexA (EC 3.4.21.88)
